fkbp11 (ZFIN:ZDB-GENE-030616-357)
Organism: Danio rerio
Type: Gene Ontology causal activity model

Annotated activities:
- fkbp11 acts causally upstream of or within cellular response to estrogen stimulus [PMID 18618001]